Reaction: beta-D-GlcNAc-(1->4)-Mur2Ac(oyl-L-Ala-D-isoglutaminyl-L-Lys-(N(6)-Gly)-D-Ala-D-Ala)-di-trans,octa-cis-undecaprenyl diphosphate + a tRNAGly = beta-D-GlcNAc-(1->4)-Mur2Ac(oyl-L-Ala-D-isoglutaminyl-L-Lys-D-Ala-D-Ala)-di-trans,octa-cis-undecaprenyl diphosphate + Glycyl-tRNA(Gly)
Not balanced or not checked.
Compounds:
- beta-D-GlcNAc-(1->4)-Mur2Ac(oyl-L-Ala-D-isoglutaminyl-L-Lys-(N(6)-Gly)-D-Ala-D-Ala)-di-trans,octa-cis-undecaprenyl diphosphate (MNXM1370450; chebi:62234), C96H158N10O26P2, charge -2, SMILES CC(=O)N[C@H]1[C@H](O[C@H]2[C@H](O[C@H](C)C(=O)N[C@@H](C)C(=O)N[C@H](CCC(=O)N[C@@H](CCCCNC(=O)C[NH3+])C(=O)N[C@H](C)C(=O)N[C@H](C)C(=O)[O-])C(N)=O)[C@@H](NC(C)=O)[C@@H](OP(=O)([O-])OP(=O)([O-])OC/C=C(/C)CC/C=C(/C)CC/C=C(/C)CC/C=C(/C)CC/C=C(/C)CC/C=C(/C)CC/C=C(/C)CC/C=C(/C)CC/C=C(\C)CC/C=C(\C)CCC=C(C)C)O[C@@H]2CO)O[C@H](CO)[C@@H](O)[C@@H]1O
- a tRNAGly (MNXM90340; metacycM:GLY-tRNAs), C28H34N11O21P3*, charge -3, SMILES [*]OP(=O)([O-])OC[C@H]1O[C@@H](N2C=CC(N)=NC2=O)[C@H](O)[C@@H]1OP(=O)([O-])OC[C@H]1O[C@@H](N2C=CC(N)=NC2=O)[C@H](O)[C@@H]1OP(=O)([O-])OC[C@H]1O[C@@H](N2C=NC3=C(N)N=CN=C32)[C@H](O)[C@@H]1O
- beta-D-GlcNAc-(1->4)-Mur2Ac(oyl-L-Ala-D-isoglutaminyl-L-Lys-D-Ala-D-Ala)-di-trans,octa-cis-undecaprenyl diphosphate (MNXM1371526; chebi:62233), C94H155N9O25P2, charge -2, SMILES CC(=O)N[C@H]1[C@H](O[C@H]2[C@H](O[C@H](C)C(=O)N[C@@H](C)C(=O)N[C@H](CCC(=O)N[C@@H](CCCC[NH3+])C(=O)N[C@H](C)C(=O)N[C@H](C)C(=O)[O-])C(N)=O)[C@@H](NC(C)=O)[C@@H](OP(=O)([O-])OP(=O)([O-])OC/C=C(/C)CC/C=C(/C)CC/C=C(/C)CC/C=C(/C)CC/C=C(/C)CC/C=C(/C)CC/C=C(/C)CC/C=C(/C)CC/C=C(\C)CC/C=C(\C)CCC=C(C)C)O[C@@H]2CO)O[C@H](CO)[C@@H](O)[C@@H]1O
- Glycyl-tRNA(Gly) (MNXM741183; seedM:cpd12100)

The same reaction in each source database:
- ModelSEED: Undecaprenyl-diphospho-N-acetylmuramoyl-(N-acetylglucosamine)-L-alanyl-D-isoglutaminyl-L-lysyl-D-alanyl-D-alanine + Glycyl-tRNA(Gly) = H+ + tRNA(Gly) + Und-PP-MurNAc-(GlcNAc)-L-Ala-D-isoglutaminyl-L-Lys-(Gly)-D-Ala-D-Ala

Names: glycyl-tRNA:undecaprenyl-diphospho-N-acetylmuramoyl-(N-acetylglucosamine)-L-alanyl-D-isoglutaminyl-L-lysyl-D-alanyl-D-alanine N6-glycyltransferase; R08776; lipid II:glycine glycyltransferase
EC numbers: 2.3.2.16 (lipid II:glycine glycyltransferase)
Source identifiers: ModelSEED rxn14297
MetaNetX MNXR150411
